Genetic dissection of eosinophilic esophagitis provides insight into disease pathogenesis and treatment strategies
Genetic dissection of eosinophilic esophagitis provides insight into disease pathogenesis and treatment strategies. Joseph D. Sherrill, et al. J Allergy Clin Immunol. ;128(1):23-32. PMC3129465, F2

EoE risk variants near TSLP and in the TSLP receptor (TSLPR) gene (CRLF2) highlight a potential role for the TSLP pathway in EoE. SNPs in other key genes such as CCL26, TGFB1 and FLG can affect multiple aspects of EoE pathogenesis, including eosinophil chemotaxis, fibrosis and smooth muscle dysfunction, and decreased esophageal barrier function, respectively.

Automatic matches of the figure's words to Homo sapiens gene names (unchecked): FLG, TSLP, WDR36, CCL26, TGFB1
